T-box protein 10
KEGG ortholog K10181
Symbol: TBX10, TBX7

## Functional classification
- KEGG Orthology (KO) > Brite Hierarchies > Protein families: genetic information processing > Transcription factors
- Transcription factors > Eukaryotic type > Other transcription factors > T-box

## Genes in model organisms
- Homo sapiens (human): TBX10
- Mus musculus (house mouse): Tbx10
- Rattus norvegicus (rat): Tbx10

## References
- Bush JO et al. The T-box gene Tbx10 exhibits a uniquely restricted expression pattern during mouse embryogenesis. Gene Expr Patterns 3:533-8 (2003) PMID:12915323
